Reaction: GTP + H(+) + Thioredoxin = dGTP + trdox + H2O
Mass and charge balanced.

The same reaction in each source database:
- ModelSEED: GTP + trdrd = H2O + dGTP + trdox

Names: 2'-Deoxyguanosine 5'-triphosphate:oxydized-thioredoxin 2'-oxidoreductase; 2'-Deoxyguanosine 5'-triphosphate:oxydized-thioredoxin; 2'-oxidoreductase; R02020; Ribonucleotide reductase: GTP; anaerobic ribonucleoside-triphosphate reductase; ribonucleoside-triphosphate reductase (GTP); ribonucleoside-triphosphate reductase (thioredoxin)
EC numbers: 1.17.4.2 (ribonucleoside-triphosphate reductase (thioredoxin))
Source identifiers: ModelSEED rxn05234
MetaNetX MNXR146345
